Reaction: 2 a plastoquinol (MNXM1088973) + 9,9',15-tri-cis-zeta-carotene (MNXM1716) = 2 a plastoquinone (MNXM1088974) + 15-cis-phytoene (MNXM1370262)
Not balanced or not checked.
Compounds:
- a plastoquinol (MNXM1088973; rheaP:9561)
- 9,9',15-tri-cis-zeta-carotene (MNXM1716; chebi:48717), C40H60, charge 0, SMILES CC(C)=CCC/C(C)=C/CC/C(C)=C\C=C\C(C)=C\C=C/C=C(C)/C=C/C=C(/C)CC/C=C(\C)CCC=C(C)C
- a plastoquinone (MNXM1088974; rheaP:9562)
- 15-cis-phytoene (MNXM1370262; chebi:27787), C40H64, charge 0, SMILES CC(C)=CCC/C(C)=C/CC/C(C)=C/CC/C(C)=C/C=C\C=C(/C)CC/C=C(\C)CC/C=C(\C)CCC=C(C)C

The same reaction in each source database:
- Rhea: 2 a plastoquinone + 15-cis-phytoene = 9,9',15-tri-cis-zeta-carotene + 2 a plastoquinol

Names: 15-cis-phytoene desaturase
EC numbers: 1.3.5.5 (15-cis-phytoene desaturase)
Source identifiers: Rhea 30287
MetaNetX MNXR166645
